Pathway figure: Network diagram illustrating the interactions among miRNAs (pink), genes (green), and lncRNAs (blue), as well as their associations with key biological processes and pathways (orange) (Cytoscape software 3
Paper: Exploring lncRNA-Mediated Mechanisms in Muscle Regulation and Their Implications for Duchenne Muscular Dystrophy. Abdolvahab Ebrahimpour Gorji, et al. Int J Mol Sci. 2025 Jul;26(13). PMC12249809, F3
Possible Homo sapiens genes, matched automatically to the figure's text: LINCMD1, RYR2, MEG3, MEF2C, MAML1, MEG8, XIST, RHOB, STAT6, MALAT1, ANXA2, KRAS, CIHL, PTEN, PRRT2, ABCA3, STX17, PC, NEAT1

Caption: A network diagram illustrating the interactions among miRNAs (pink), genes (green), and lncRNAs (blue), as well as their associations with key biological processes and pathways (orange) (Cytoscape software 3.10.3)
